DLD2 (SGD:S000002337)
Organism: Saccharomyces cerevisiae S288C
Type: Gene Ontology causal activity model

Annotated activities:
- DLD2 has (R)-2-hydroxyglutarate dehydrogenase activity [direct assay: PMID 26774271]
- DLD2 has D-lactate dehydrogenase (cytochrome) activity [direct assay: PMID 10509019]
- DLD2 has FAD binding [direct assay: PMID 26774271]
- DLD2 has actin binding [mutant phenotype: PMID 15158445]
- DLD2 acts in lactate catabolic process [mutant phenotype: PMID 26774271]
Other statements:
- DLD2 (located in mitochondrial matrix) [direct assay: PMID 10509019]
- DLD2 (located in mitochondrion) [high throughput direct assay: PMID 24769239]